Published model T_Maritima: Pyrimidine metabolism
Organism: Thermotoga maritima MSB8
3 reactions and 3 genes.
The model file names no subsystems; reactions are grouped by the subsystem or pathway that their identifiers have in BiGG, VMH, KEGG or MetaCyc, so a group may be only a fragment of its pathway.

- dCMP + H2O + H+ <-> dUMP + Ammonium in the cytoplasm. dCMP deaminase (EC 3.5.4.12), encoded by TM_0404.
- dUMP + H+ + 5,10-Methylenetetrahydrofolate + Nicotinamide adenine dinucleotide phosphate - reduced -> dTMP + Nicotinamide adenine dinucleotide phosphate + 5,6,7,8-Tetrahydrofolate in the cytoplasm. thymidylate synthase (FAD dependent) (EC 2.1.1.148), encoded by TM_0449.
- Cytosine + alpha-D-Ribose 1-phosphate -> Cytidine + Phosphate in the cytoplasm. pyrimidine-nucleoside phosphorylase (cytosine) (EC 2.4.2.2), encoded by TM_1653.